Organism: Cereibacter sphaeroides (strain KD131 / KCTC 12085) (Rhodobacter sphaeroides)

Sub-pathway: GMP from XMP (L-Gln route)
Step 1 of 1: GMP synthase [glutamine-hydrolyzing], gene guaA (RSKD131_1313), UniProt B9KT27, EC 6.3.5.2
  XMP + L-glutamine + ATP + H2O = GMP + L-glutamate + AMP + diphosphate + 2 H(+) [RHEA:11680]
  Evidence for the pathway: by sequence model

Pathway: GMP biosynthesis (purine metabolism) in Cereibacter sphaeroides (strain KD131 / KCTC 12085) (Rhodobacter sphaeroides).
